Ligand: 5-HT (made or released through TPH2+SLC6A4)
Organism: Homo sapiens

Receptors in cell-cell communication lists:
- HTR1A (5-hydroxytryptamine receptor 1A): listed by CellPhoneDB v5; Signaling by Serotonin; ligand-receptor
- HTR1B (5-hydroxytryptamine receptor 1B): listed by CellPhoneDB v5; Signaling by Serotonin; ligand-receptor
- HTR1D (5-hydroxytryptamine receptor 1D): listed by CellPhoneDB v5; Signaling by Serotonin; ligand-receptor
- HTR1E (5-hydroxytryptamine receptor 1E): listed by CellPhoneDB v5; Signaling by Serotonin; ligand-receptor
- HTR1F (5-hydroxytryptamine receptor 1F): listed by CellPhoneDB v5; Signaling by Serotonin; ligand-receptor
- HTR2A (5-hydroxytryptamine receptor 2A): listed by CellPhoneDB v5; Signaling by Serotonin; ligand-receptor
- HTR2B (5-hydroxytryptamine receptor 2B): listed by CellPhoneDB v5; Signaling by Serotonin; ligand-receptor
- HTR2C (5-hydroxytryptamine receptor 2C): listed by CellPhoneDB v5; Signaling by Serotonin; ligand-receptor
- HTR3A+HTR3B+HTR3C+HTR3D+HTR3E: listed by CellPhoneDB v5; Signaling by Serotonin; ligand-receptor
- HTR4 (5-hydroxytryptamine receptor 4): listed by CellPhoneDB v5; Signaling by Serotonin; ligand-receptor
- HTR5A (5-hydroxytryptamine receptor 5A): listed by CellPhoneDB v5; Signaling by Serotonin; ligand-receptor
- HTR6 (5-hydroxytryptamine receptor 6): listed by CellPhoneDB v5; Signaling by Serotonin; ligand-receptor
- HTR7 (5-hydroxytryptamine receptor 7): listed by CellPhoneDB v5; Signaling by Serotonin; ligand-receptor